Phosphatidylinositol 4-phosphate 3-kinase C2 domain-containing subunit alpha

Organism: Homo sapiens
Cofactors: Calcium, Magnesium

Subunits
Phosphatidylinositol-4-phosphate 3-kinase C2 domain-containing subunit alpha (PIK3C2A, UniProt O00443), EC 2.7.1.154. Phosphorylates PtdIns, PtdIns4P and PtdIns(4,5)P2. May play a role in clathrin-coated endocytic vesicle formation and EGF signaling cascade. May be involved in mitosis and UV-induced damage response. May be a downstream effector in insulin signaling cascade
Receptor tyrosine-protein kinase erbB-2 (ERBB2, UniProt P04626), EC 2.7.10.1. Essential component of a neuregulin-receptor complex, although neuregulins do not interact with it alone. GP30 is a potential ligand for this receptor. Binds to the 5'-TCAAATTC-3' sequence in the MT-CO2 promoter and activates its transcription
EGFR protein (UniProt Q504U8), EC 2.7.10.1. Epidermal growth factor receptor

Reactions catalysed
PIP[4](16:0|18:1(9z)) + Adenosine triphosphate => PIP2(16:0/18:1(9Z)) + Adenosine diphosphate
PIP[4'](16:0/18:1(9Z)) + Adenosine triphosphate => PIP2(16:0/18:1(9Z)) + Adenosine diphosphate